sreb 7tm a
Organism: Homo sapiens
Source: HPMR, functional category of intercellular communication
Parent category: receptor

Members (3):
1. GPR173, GPR27, GPR85